Pathway: GDP-alpha-D-mannose biosynthesis
Organism: Nicotiana benthamiana

Class: Nucleotide-sugar biosynthesis

Sub-pathway: alpha-D-mannose 1-phosphate from D-fructose 6-phosphate
Step 2 of 2: Phosphomannomutase, gene PMM, UniProt Q1W375, EC 5.4.2.8
  alpha-D-mannose 1-phosphate = D-mannose 6-phosphate [RHEA:11140] PMID:17217471
  Cofactors: Mg(2+)
  Location: Cytoplasm
  Evidence for the pathway: curator inference
